3-Polyprenyl-4-hydroxy-5-methoxybenzoate (cpd17682) in ModelSEED biochemistry

formula C18H23O4, charge -1

KEGG C17559

Formed in:
- S-Adenosyl-L-methionine + 3-Polyprenyl-4,5-dihydroxybenzoate <=> S-Adenosyl-homocysteine + H+ + 3-Polyprenyl-4-hydroxy-5-methoxybenzoate (rxn14042, EC 2.1.1.114)
- 3-Polyprenyl-4-hydroxy-5-methoxybenzoate [inside] <=> 3-Polyprenyl-4-hydroxy-5-methoxybenzoate [outside] (rxn33362)
Consumed in:
- H+ + 3-Polyprenyl-4-hydroxy-5-methoxybenzoate <=> CO2 + 2-Polyprenyl-6-methoxyphenol (rxn14114, EC 4.1.1.-)